Furosemide
Trachemys scripta, Comparative Toxicogenomics Database, MeSH D005665

Furosemide results in increased activity of protein:
- REN (PMID 3893163)
